Organism: Escherichia coli K-12
EC: 1.2.1.41
Copies in the complex: 4

Function:
Involved in oxidoreductase activity. Catalyzes the NADPH dependent reduction of L-gamma- glutamyl 5-phosphate into L-glutamate 5-semialdehyde and phosphate. The product spontaneously undergoes cyclization to form 1-pyrroline-5-carboxylate.

Reactions catalysed:
L-Glutamic acid 5-phosphate + Hydrogen Ion + NADPH => L-Glutamic γ-semialdehyde + NADP + Phosphate

Enzyme or complex: glutamate-5-semialdehyde dehydrogenase (Gamma-glutamyl phosphate reductase, proA, UniProt P07004)